A biochemical reaction

Equation
1,6-Dihydrocarveol + NAD+ <=> Dihydrocarvone + NADH + H+

Compounds
- NAD+ (C00003, C21H28N7O14P2)
- NADH (C00004, C21H29N7O14P2)
- H+ (C00080, H)
- 1,6-Dihydrocarveol (C18017, C10H18O)
- Dihydrocarvone (C18018, C10H16O)

Substrate-product pairs
- NAD+ / NADH (RC00001)
- 1,6-Dihydrocarveol / Dihydrocarvone (RC00154)

Name of this reaction: menth-8-en-2-ol:NAD+ oxidoreductase
KEGG reaction R08918

Enzymes
- dihydrocarveol dehydrogenase (EC 1.1.1.296)
